COL15A1
Organism: Homo sapiens
Identifier: P39059
Protein name: Collagen alpha-1(XV) chain

Regulation collected from pathway and interaction resources:
Signalling regulators without a cited paper, each activates COL15A1: TGFB1 [Wang]
AR (Androgen receptor) regulates transcription of COL15A1 [HTRIdb; PMID 20610535]
E2F4 (Transcription factor E2F4) regulates transcription of COL15A1 [HTRIdb; PMID 17531812]
FOXP3 (Forkhead box protein P3) regulates transcription of COL15A1 [HTRIdb; PMID 20554955]
hsa-miR-29c targets the mRNA of COL15A1 [miR2Disease, miRTarBase, miRecords; PMID 18390668]
Binding partners, no direction known: COL15A1 [HINT, Lit-BM-17; PMID 20932905]

Intercellular roles and location: ecm, extracellular, intracellular, ligand, secreted